OptFlux repository model PpuMBEL1071: Reactions with no subsystem (part 2 of 2)
Organism: Pseudomonas putida KT2440
1070 reactions.

reaction | equation | compartment | EC | gene rule | PMID
R0688 | RIBFLAV => DMBZMZ | cell | - | - | -
R0686 | RIBFLAV + ATP => FMN + ADP | cell | - | - | -
R0687 | FMN + ATP => PPi + FAD | cell | - | - | -
R0954 | FMN + 2 COB2ACDM => 2 COB1ACDM + FMNH2 | cell | - | - | -
PPP_rpe | RL5P <=> X5P | cell | - | - | -
PPP_rpiA | RL5P <=> R5P | cell | - | - | -
ED_edd | D6PGC <=> KDPG | cell | - | - | -
PPP_R1 | FAD + GLUC <=> FADH2 + DHGL | cell | - | - | -
TRANS_K3 | Hxt + K => Kxt | cell | - | - | -
TRANS_K2 | Kxt => K | cell | - | - | -
TRANS_K1 | ATP + Kxt => ADP + Phosphate + K | cell | - | - | -
TRANS_ASP | ASPxt + Hxt => ASP | cell | - | - | -
R0196 | ASP + NH3 <=> ASN | cell | - | - | -
R0194 | ASP => FUM + NH3 | cell | - | - | -
m18 | ASP => bALA + CO2 | cell | - | - | -
R0595 | a_3URDPP <=> bALA + CO2 + NH3 | cell | - | - | -
AA_pheA2 | PHEN + ASP => OA + PTYR | cell | - | - | -
AA_pheB | PTYR => PHE + CO2 | cell | - | - | -
R0580 | PHE + TTRHBP + O2 => DHBP + TYR | cell | - | - | -
R0752 | DHBP + NADH <=> NAD + TTRHBP | cell | - | - | -
R0538 | TYR => CO2 + TYRM | cell | - | - | -
R0544 | PHE => PHEAM + CO2 | cell | - | - | -
R1075 | PHEAM + O2 => H2O2 + NH3 + PHEACAL | cell | - | - | -
R1074 | NAD + PHEACAL => PHEACT + NADH | cell | - | - | -
R0546 | PHEACT + ATP + COA => PPi + a_4PHEACCOA + AMP | cell | - | - | -
R0547 | a_4PHEACCOA + GLY => COA + a_4PHEACG | cell | - | - | -
R0708 | ASP + O2 => H2O2 + IMNASP | cell | - | - | -
R0373 | ASP + ATP <=> ADP + BASP | cell | - | - | -
R0374 | NADPH + BASP <=> PI + ASPSA + NADP | cell | - | - | -
R0375 | NADPH + ASPSA <=> HSER + NADP | cell | - | - | -
R1079 | SUCCOA + HSER => COA + OSLHSER | cell | - | - | -
R0376 | ATP + HSER => ADP + PHSER | cell | - | - | -
R0377 | PHSER => PI + THR | cell | - | - | -
R0387 | THR => OBUT + NH3 | cell | - | - | -
R0369 | ASP + O2 => H2O2 + NH3 + OA | cell | - | - | -
R0367 | GLN + ASP + ATP => PPi + GLU + AMP + ASN | cell | - | - | -
TRANS_ILE | Hxt + ILExt => ILE | cell | - | - | -
TRANS_DINr | Hxt + DINxt <=> DIN | cell | - | - | -
R0303 | DA <=> NH3 + DIN | cell | - | - | -
TRANS_RMN | RMNxt + Hxt <=> RMN | cell | - | - | -
TRANS_CYTD | CYTDxt + Hxt <=> CYTD | cell | - | - | -
TRANS_DG | DGxt + Hxt => DG | cell | - | - | -
TRANS_DA | DAxt + Hxt => DA | cell | - | - | -
R0294 | dAMP <=> PI + DA | cell | - | - | -
TRANS_DC | DCxt + Hxt => DC | cell | - | - | -
TRANS_DU | DUxt + Hxt => DU | cell | - | - | -
TRANS_DT | DTxt + Hxt => DT | cell | - | - | -
TRANS_INS | Hxt + INSxt => INS | cell | - | - | -
TRANS_AKG1 | AKGxt + Hxt => AKG | cell | - | - | -
TRANS_DIN | Hxt + DINxt => DIN | cell | - | - | -
TRANS_GL3P | GL3Pxt + Hxt <=> GL3P | cell | - | - | -
TRANS_THR | Hxt + THRxt => THR | cell | - | - | -
TRANS_FUM | FUMxt + Hxt => FUM | cell | - | - | -
R0171 | Q + NADH => NAD + QH2 | cell | - | - | -
OXY_pet1 | QH2 + 2 FCYTC => Q + 2 FOCYTC | cell | - | - | -
R0181 | 2 FALD + 2 FOCYTC + O2 => 2 FORM + 2 CYTC + 4 Hxt | cell | - | - | -
OXY_pet2 | 2 FOCYTC + 0.5 O2 => 2 FCYTC | cell | - | - | -
R0113 | LLAC + 2 FCYTC => PYR + 2 FOCYT | cell | - | - | -
R0172 | Q + NADH => NAD + QH2 + 3 Hxt | cell | - | - | -
R0361 | GLN => GLU + NH3 | cell | - | - | -
m14 | HISOLP => HISOL + PI | cell | - | - | -
R0519 | 2 NAD + HISOL => 2 NADH + HIS | cell | - | - | -
R0525 | HIS => Histamine + CO2 | cell | - | - | -
R0524 | SAM + HIS => SAH + NPMHIS | cell | - | - | -
R0520 | HIS => UCNA + NH3 | cell | - | - | -
R0521 | UCNA => IDZP | cell | - | - | -
R0522 | IDZP => FMMGLU | cell | - | - | -
R0523 | FMMGLU => FMM + GLU | cell | - | - | -
SPON_FMM | FMM => FORM + NH3 | cell | - | - | -
R0759 | GAR + METHF => FGAR + THF | cell | - | - | -
R0537 | a_4HPHEACCOA + GLY => COA + a_4HPHEACG | cell | - | - | -
R0755 | NADH + METTHF => NAD + MTHF | cell | - | - | -
R0753 | METTHF + NADP <=> NADPH + METHF | cell | - | - | -
R0760 | METHF => a_5FTHF | cell | - | - | -
R0754 | METHF <=> FTHF | cell | - | - | -
R0757 | FTHF => FORM + THF | cell | - | - | -
R0785 | ATP + COBALT + HYGACDM => ADP + PI + COB2ACDM | cell | - | - | -
R0786 | NADH + COB2ACDM => NAD + COB1ACDM | cell | - | - | -
R0770 | UPRG => CPP + 4 CO2 | cell | - | - | -
R0772 | CPP + O2 => 2 CO2 + PPHG | cell | - | - | -
R0771 | CPP + 2 SAM => 2 MET + 2 CO2 + 2 DA + PPHG | cell | - | - | -
R0490 | GLUGSAL => P5C | cell | - | - | -
R0488 | NAD + P5C => NADH + GLU | cell | - | - | -
R0543 | PHPYR + O2 => a_2HPHEAC + CO2 | cell | - | - | -
R0529 | PHPYR + O2 => HOMOGEN + CO2 | cell | - | - | -
R0531 | HOMOGEN + O2 => GTAH + CO2 | cell | - | - | -
R0530 | HOMOGEN + O2 => MACTAC | cell | - | - | -
R0532 | MACTAC => FUMACTAC | cell | - | - | -
R0533 | FUMACTAC => AAC + FUM | cell | - | - | -
R0941 | PHPYR => CO2 + a_4HAC | cell | - | - | -
R0713 | NACN => PI + NACD | cell | - | - | -
R0690 | PPARDBZ => PI + aRIBAZOLE | cell | - | - | -
R0378 | NAD + a_3PG <=> PHP + NADH | cell | - | - | -
R0125 | HPYR <=> H3OP | cell | - | - | -
R0696 | PHT + NAD => a_3A2OPP + NADH + CO2 | cell | - | - | -
R0694 | PHT => a_4HLT + PI | cell | - | - | -
R0695 | a_4HLT => PYRDX | cell | - | - | -
R0698 | ATP + PYRDX => ADP + P5P | cell | - | - | -
TRANS_PYRDX | PYRDXxt <=> PYRDX | cell | - | - | -
R0706 | PYRDX + O2 <=> H2O2 + PL | cell | - | - | -
R0707 | PL + NH3 + O2 <=> H2O2 + PDLA | cell | - | - | -
R0704 | PDLA + ATP => PDLA5P + ADP | cell | - | - | -
R0703 | PDLA5P + O2 => H2O2 + PL5P + NH3 | cell | - | - | -
R0702 | PL + ATP => ADP + PL5P | cell | - | - | -
R0589 | NAORN => ORN + AC | cell | - | - | -
R2003 | C100 + ATP + COA => HDACOA + PPi + AMP | cell | - | - | -
BOX_10fadE | HDACOA + FAD => FADH2 + HDECOA | cell | - | - | -
BOX_10phaJ | HDECOA => RHDHACOA | cell | - | - | -
BOX_10fadBX1 | HDECOA => SHDHACOA | cell | - | - | -
BOX_10fadBX2 | SHDHACOA + NAD => NADH + HDOCOA | cell | - | - | -
BOX_10fadA | COA + HDOCOA => ACCOA + HOACOA | cell | - | - | -
BOX_08fadE | HOACOA + FAD => HOECOA + FADH2 | cell | - | - | -
BOX_08fadBX1 | HOECOA => SHOHACOA | cell | - | - | -
BOX_08fadBX2 | NAD + SHOHACOA => HOOCOA + NADH | cell | - | - | -
BOX_08fadA | HOOCOA + COA => ACCOA + HHXACOA | cell | - | - | -
BOX_06fadE | HHXACOA + FAD => HHXECOA + FADH2 | cell | - | - | -
BOX_06phaJ | HHXECOA => RHHXHACOA | cell | - | - | -
PHHX_BSynth | RHHXHACOA <=> PHHX + COA | cell | - | - | -
BOX_06fadBX1 | HHXECOA + H2O => SHHXHACOA | cell | - | - | -
BOX_06epi | SHHXHACOA => RHHXHACOA | cell | - | - | -
BOX_06fadBX2 | NAD + SHHXHACOA => NADH + HHXOCOA | cell | - | - | -
BOX_06fadA | HHXOCOA + COA => ACCOA + HBACOA | cell | - | - | -
BOX_04fadE | FAD + HBACOA => FADH2 + HBECOA | cell | - | - | -
BOX_04phaJ | HBECOA => RHBHACOA | cell | - | - | -
BOX_04fadBX1 | HBECOA => SHBHACOA | cell | - | - | -
BOX_04epi | SHBHACOA => RHBHACOA | cell | - | - | -
BOX_04fadBX2 | NAD + SHBHACOA => NADH + HBOCOA | cell | - | - | -
BOX_04fadA | COA + HBOCOA => 2 ACCOA | cell | - | - | -
BOX_04fabG | HBOCOA => RHBHACOA | cell | - | - | -
BOX_06fabG | HHXOCOA => RHHXHACOA | cell | - | - | -
BOX_08fabG | HOOCOA => RHOHACOA | cell | - | - | -
PHO_BSynth | RHOHACOA <=> PHO + COA | cell | - | - | -
BOX_08epi | SHOHACOA => RHOHACOA | cell | - | - | -
BOX_08phaJ | HOECOA => RHOHACOA | cell | - | - | -
BOX_10fabG | HDOCOA => RHDHACOA | cell | - | - | -
BOX_10epi | SHDHACOA => RHDHACOA | cell | - | - | -
FAS_O | 6 NADPH + ACACP + 3 MALACP => 3 CO2 + C080ACP + 3 ACP + 6 NADP | cell | - | - | -
PHO_Synth | C080ACP => PHO + ACP | cell | - | - | -
R2010 | C080ACP => C080 + ACP | cell | - | - | -
R2004 | ATP + COA + C080 => PPi + HOACOA + AMP | cell | - | - | -
FAS_DD | 10 NADPH + ACACP + 5 MALACP => C120ACP + 5 CO2 + 5 ACP + 10 NADP | cell | - | - | -
R2008 | C120ACP => C120 + ACP | cell | - | - | -
R2002 | C120 + ATP + COA => PPi + AMP + HDDACOA | cell | - | - | -
BOX_12fadE | FAD + HDDACOA => HDDECOA + FADH2 | cell | - | - | -
BOX_12phaJ | HDDECOA => RHDDHACOA | cell | - | - | -
PHDD_BSynth | RHDDHACOA <=> PHDD + COA | cell | - | - | -
BOX_12fadBX1 | HDDECOA => SHDDHACOA | cell | - | - | -
BOX_12fadBX2 | NAD + SHDDHACOA => NADH + HDDOCOA | cell | - | - | -
BOX_12fadA | COA + HDDOCOA => HDACOA + ACCOA | cell | - | - | -
BOX_12fabG | HDDOCOA => RHDDHACOA | cell | - | - | -
BOX_12epi | SHDDHACOA => RHDDHACOA | cell | - | - | -
PHDD_Synth | C120ACP => PHDD + ACP | cell | - | - | -
FAS_HD | 14 NADPH + ACACP + 7 MALACP => C160ACP + 7 CO2 + 7 ACP + 14 NADP | cell | - | - | -
FAS_HX | 4 NADPH + ACACP + 2 MALACP => 2 CO2 + C060ACP + 2 ACP + 4 NADP | cell | - | - | -
R2011 | C060ACP => C060 + ACP | cell | - | - | -
R0214 | 2 NAD + ATP + C060 + 2 FAD + 3 COA => PPi + 2 FADH2 + 3 ACCOA + 2 NADH + AMP | cell | - | - | -
R2005 | ATP + COA + C060 => PPi + HHXACOA + AMP | cell | - | - | -
PHHX_Synth | C060ACP => PHHX + ACP | cell | - | - | -
FAS_OD | 16 NADPH + ACACP + 8 MALACP => 8 CO2 + C180ACP + 8 ACP + 16 NADP | cell | - | - | -
FAS_ODU4 | 15 NADPH + ACACP + 8 MALACP => C181ACP + 8 CO2 + 8 ACP + 15 NADP | cell | - | - | -
FAS_ODU3 | 13 NADPH + ACACP + 7 MALACP => C161ACP + 7 CO2 + 7 ACP + 13 NADP | cell | - | - | -
FAS_ODU2 | 11 NADPH + ACACP + 6 MALACP => 6 CO2 + C141ACP + 6 ACP + 11 NADP | cell | - | - | -
FAS_ODU1 | 9 NADPH + ACACP + 5 MALACP => 5 CO2 + C121ACP + 5 ACP + 9 NADP | cell | - | - | -
FAS_TD | 12 NADPH + ACACP + 6 MALACP => C140ACP + 6 CO2 + 6 ACP + 12 NADP | cell | - | - | -
R0648 | C140ACP + UDPG2A => UDPG23A + ACP | cell | - | - | -
R0649 | UDPG23A => UMP + LIPX | cell | - | - | -
R0650 | UDPG23A + LIPX => UDP + DISAC1P | cell | - | - | -
R0651 | DISAC1P + ATP => ADP + LIPIV | cell | - | - | -
PHTD_Synth | C140ACP => PHTD + ACP | cell | - | - | -
PHTD_BSynth | RHTDHACOA <=> PHTD + COA | cell | - | - | -
R2007 | C140ACP => C140 + ACP | cell | - | - | -
R2001 | C140 + ATP + COA => HTDACOA + PPi + AMP | cell | - | - | -
BOX_14fadE | HTDACOA + FAD => HTDECOA + FADH2 | cell | - | - | -
BOX_14phaJ | HTDECOA => RHTDHACOA | cell | - | - | -
BOX_14fadBX1 | HTDECOA => SHTDHACOA | cell | - | - | -
BOX_14fadBX2 | SHTDHACOA + NAD => HTDOCOA + NADH | cell | - | - | -
BOX_14fadA | HTDOCOA + COA => ACCOA + HDDACOA | cell | - | - | -
BOX_14fabG | HTDOCOA => RHTDHACOA | cell | - | - | -
BOX_14epi | SHTDHACOA => RHTDHACOA | cell | - | - | -
PHB_Synth | C040ACP => PHB + ACP | cell | - | - | -
R2012 | C040ACP => C040 + ACP | cell | - | - | -
R2006 | C040 + ATP + COA => PPi + AMP + HBACOA | cell | - | - | -
R0647 | UDPG2AA => AC + UDPG2A | cell | - | - | -
R0094 | UDPNAG <=> UDP + ACMAM | cell | - | - | -
R0092 | PI + ACMAM <=> NAM6P | cell | - | - | -
AA_pheA1 | CHOR => PHEN | cell | - | - | -
R0575 | NAD + PHEN => PHPYR + NADH + CO2 | cell | - | - | -
AA_tyrA | PHEN => PHPYR + CO2 | cell | - | - | -
R0797 | CHOR => PYR + a_4HBZ | cell | - | - | -
R1002 | NADPH + O2 + a_4HBZ => DHBZ + NADP | cell | - | - | -
R1004 | O2 + DHBZ => a_3CMUC | cell | - | - | -
R1034 | a_3CMUC => a_4CMUCNLAC | cell | - | - | -
R1035 | a_4CMUCNLAC <=> a_2O23DHFAC + CO2 | cell | - | - | -
R1030 | a_2O23DHFAC => OADIP | cell | - | - | -
R1029 | MULAC <=> a_2O23DHFAC | cell | - | - | -
DEG_QuiA | DQT => DHBZ | cell | - | - | -
R0691 | NAD + E4P <=> ER4P + NADH | cell | - | - | -
R0692 | NAD + ER4P <=> OHB + NADH | cell | - | - | -
R0659 | ATP + S7P => PPi + ADPHEP | cell | - | - | -
R0966 | 7 IPP + GGPP => 7 PPi + UDCPP | cell | - | - | -
m5 | IPP <=> DMPP | cell | - | - | -
R0628 | RGT => CYSGLY + GLU | cell | - | - | -
R0627 | H2O2 + 2 RGT <=> OGT | cell | - | - | -
R0360 | NADPH + OGT => 2 RGT + NADP | cell | - | - | -
R0631 | RX + RGT => RSGLTH + HX | cell | - | - | -
R0632 | RSGLTH => RSALGLY + GLU | cell | - | - | -
R0110 | MTG + RGT => LTG | cell | - | - | -
R0111 | LTG => LAC + RGT | cell | - | - | -
R0422 | ASER + THSUL => AC + SSCYS | cell | - | - | -
R0611 | ASER + SELD => AC + SENCYS | cell | - | - | -
R0604 | SENCYS + PPHSER => PI + SLCYSTH | cell | - | - | -
R0607 | SLCYSTH => OBUT + NH3 + SENCYS | cell | - | - | -
R0605 | ATHSER + SENCYS => AC + SLCYSTH | cell | - | - | -
R0606 | SUCHSER + SENCYS => SUCC + SLCYSTH | cell | - | - | -
R0180 | PQQ + MEOH <=> FALD + PQQH2 | cell | - | - | -
Test1 | FALD + NAD => FORM + NADH | cell | - | - | -
R0468 | a_2MBTCOA + FAD <=> FADH2 + a_2MBECOA | cell | - | - | -
R0435 | NADH + a_3MOP + NH3 => NAD + ILE | cell | - | - | -
ADD6 | NAD + a_3MOP + COA => a_2MBTCOA + NADH + CO2 | cell | - | - | -
R0734 | BT + ATP <=> PPi + BT5AMP | cell | - | - | -
R0735 | APCARX + BT5AMP => HLCARX + AMP | cell | - | - | -
R0602 | MCOBL + PPACAL => HPPP + VB12 | cell | - | - | -
R0480 | OAP => GDHLA + CO2 | cell | - | - | -
R0555 | NAD + OAP + COA => GCOA + NADH + CO2 | cell | - | - | -
R0159 | SHBCOA <=> CTCOA | cell | - | - | -
R0158 | NAD + C040COA <=> CTCOA + NADH | cell | - | - | -
R1025 | CTCOA => RHBCOA | cell | - | - | -
R0476 | SDAPIM => SUCC + DAPIM | cell | - | - | -
R0477 | DAPIM <=> MDAPIM | cell | - | - | -
R0478 | MDAPIM => LYS + CO2 | cell | - | - | -
TRANS_TYRABC | ATP + TYRxt => TYR + ADP + PI | cell | - | - | -
R1058 | SLIM + NADPH + O2 => PRLOH + NADP | cell | - | - | -
R1059 | NAD + PRLOH => PRLAH + NADH | cell | - | - | -
R0976 | NAD + PRLAH => NADH + PRLC | cell | - | - | -
R0969 | ATP + PRLC + COA => ADP + PI + PRLCOA | cell | - | - | -
R0977 | PRLCOA => a_2H4IPCHCCOA | cell | - | - | -
R0970 | ATP + PRLC + COA => PPi + AMP + PRLCOA | cell | - | - | -
R1050 | NAD + HMNAPTH2 => NAPTHAH2 + NADH | cell | - | - | -
R0188 | CABM + ATP => ADP + CAP | cell | - | - | -
R1049 | NADH + O2 + HMSALC => NAD + CO2 + HMCATOL | cell | - | - | -
R1048 | a_2H4HMBNPYR => PYR + HMSALCAH | cell | - | - | -
R1047 | NADH + O2 + MSALC4 => NAD + CO2 + MCATOL4 | cell | - | - | -
R1043 | NAPTHMSUCCOA => NAPTHMESUCCOA | cell | - | - | -
R1044 | NAPTHMESUCCOA => NAPTHHMSUCCOA | cell | - | - | -
R1045 | NAPTHHMSUCCOA => NAPTHOMSUCCOA | cell | - | - | -
R1046 | COA + NAPTHOMSUCCOA => SUCCOA + NAPTHOCOA | cell | - | - | -
R1041 | a_12DH12DH8CNAPTH => a_12DH8CNAPTH | cell | - | - | -
R1042 | a_2H3CBNPYR => PYR + FSALAC | cell | - | - | -
R1040 | NAD + HMNAPTH => NADH + NAPTHAH | cell | - | - | -
R0182 | H2O2 + MEOH => FALD | cell | - | - | -
R0183 | NAD + HMGT <=> FMGT + NADH | cell | - | - | -
R1039 | MSALC + NADH + O2 => MCATOL + NAD + CO2 | cell | - | - | -
R1038 | a_2H3MBNPYR => PYR + MSLACAH | cell | - | - | -
R1033 | GALL + O2 => a_2PY46DC | cell | - | - | -
MANN_algL | ALGNT => OLGRNS | cell | - | - | -
TRANS_DGLUABC | DGLUxt + ATP => DGLU + ADP + PI | cell | - | - | -
TRANS_TRPd | TRPxt => TRP | cell | - | - | -
TRANS_MAN | MANxt + ATP => ADP + MAN6P | cell | - | - | -
MANN_xanA | MAN6P <=> MAN1P | cell | - | - | -
MANN_algA | GDP + MAN1P => GDPMAN + PI | cell | - | - | -
MANN_algD | 2 NAD + GDPMAN => 2 NADH + GMANU | cell | - | - | -
MANN_phaG | GDPMAN + MANN => GDP + MANN1 | cell | - | - | -
MANN_gmd | GDPMAN => G4D6DMAN | cell | - | - | -
R0486 | HN6TL => TMANB + GLY | cell | - | - | -
R0487 | NAD + TMANB => TMANBT + NADH | cell | - | - | -
TRANS_GLUABC | ATP + GLUxt => ADP + PI + GLU | cell | - | - | -
R0485 | NADH + CO2 + a_5AAPT <=> NAD + AM2OXH | cell | - | - | -
R1086 | a_4PHEACT => a_4HPHEAC | cell | - | - | -
R1087 | NADH + a_4HPHEAC + O2 => HOMOGEN + NAD | cell | - | - | -
R0536 | a_4HPHEAC + ATP + COA => PPi + a_4HPHEACCOA + AMP | cell | - | - | -
R0492 | NAD + SUCGLU5S <=> SUCGLU + NADH | cell | - | - | -
R0504 | SUCGLU => SUCC + GLU | cell | - | - | -
TRANS_ASNABC | ATP + ASNxt => ADP + PI + ASN | cell | - | - | -
TRANS_ILEABC | ATP + ILExt => ADP + PI + ILE | cell | - | - | -
R0633 | RSALAGLY => RSALA + GLY | cell | - | - | -
TRANS_NTBZ | NTBZxt => NTBZ | cell | - | - | -
R1057 | NTBZ => CATOL | cell | - | - | -
R1027 | CATOL + O2 => MUCA | cell | - | - | -
R1028 | MUCA <=> MULAC | cell | - | - | -
TRANS_PIPC | PIPCxt => PIPC | cell | - | - | -
R0641 | NADPH + DTDP4D6DM => DTDPRMN + NADP | cell | - | - | -
TRANS_PHEABC | PHExt + ATP => PHE + ADP + PI | cell | - | - | -
R0446 | NAD + bLEU => NADH + NH3 + O4MP | cell | - | - | -
FRUC_adh | NAD + SOT <=> NADH + FRU | cell | - | - | -
TRANS_CYSABC | ATP + CYSxt => ADP + PI + CYS | cell | - | - | -
TRANS_SERABC | ATP + SERxt => SER + ADP + PI | cell | - | - | -
GALC_gbd | bGLAC + NADPH <=> a_3KbGALC + NADP | cell | - | - | -
R0673 | ACALA => ALA + ACMUR | cell | - | - | -
TRANS_HOMOGEN | HOMOGENxt => HOMOGEN | cell | - | - | -
TRANS_PHEACT | PHEACTxt => PHEACT | cell | - | - | -
R0681 | GTP => PPi + FORM + D6RP5P | cell | - | - | -
R0682 | D6RP5P => A6RP5P + NH3 | cell | - | - | -
R0683 | A6RP5P + NADPH => A6RP5P2 + NADP | cell | - | - | -
I109 | A6RP5P2 => PI + A6RP | cell | - | - | -
TRANS_DLYS | DLYSxt => DLYS | cell | - | - | -
R0407 | SAH => AD + SRLH | cell | - | - | -
TRANS_GLN | ATP + GLNxt => GLN + ADP + PI | cell | - | - | -
R0418 | CYSI => PYR + NH3 + TCYS | cell | - | - | -
TRANS_glk | GLCxt + ATP => ADP + G6P | cell | - | - | -
GLY_pgi1 | G6P <=> bDG6P | cell | - | - | -
R0626 | bDG6P + NADP => NADPH + D6PGL | cell | - | - | -
PPP_pgl | D6PGL => D6PGC | cell | - | - | -
PPP_zwf | G6P + NADP <=> NADPH + D6PGL | cell | - | - | -
GLY_xanA | G6P <=> G1P | cell | - | - | -
GALC_glgc | ATP + G1P => ADPG + PPi | cell | - | - | -
GALC_glcs1 | ADPG => ADP + GLYCOGEN | cell | - | - | -
GALC_glcp | PI + GLYCOGEN => G1P | cell | - | - | -
TRANS_TRPABC | ATP + TRPxt => ADP + PI + TRP | cell | - | - | -
TRANS_CO2 | CO2xt <=> CO2 | cell | - | - | -
TRANS_SUCABC | ATP + SUCxt => ADP + SUC6P | cell | - | - | -
TRANS_CMAR | CMARxt => CMAR | cell | - | - | -
R1065 | CMAR => a_4HBZ | cell | - | - | -
R0940 | CMAR => HST + CO2 | cell | - | - | -
TRANS_NO2 | NO2xt <=> NO2 | cell | - | - | -
R0193 | NO2 + 3 NADH => 3 NAD + NH3 | cell | - | - | -
TRANS_HISABC | ATP + HISxt => ADP + PI + HIS | cell | - | - | -
I96 | SAH => ADN + HCYS | cell | - | - | -
TRANS_THRABC | ATP + THRxt => ADP + PI + THR | cell | - | - | -
R0609 | SLNMET => OBUT + MTHSNL + NH3 | cell | - | - | -
R0614 | SELT + 3 NADP => 3 NADPH + SELD | cell | - | - | -
R0612 | ATP + SELD => SLNPP + PI + AMP | cell | - | - | -
R0617 | CNGLCS => GLC + CYNHR | cell | - | - | -
R0618 | HCYSI + 2 CN => AAGCB + THCYN + HCYS | cell | - | - | -
R0615 | SELN + ATP <=> PPi + ADNSEL | cell | - | - | -
R0616 | ATP + ADNSEL => ADP + PPADSEL | cell | - | - | -
R0610 | ATP + SLNMET => PPi + PI + SEANSMET | cell | - | - | -
TRANS_PIABC | PIxt + ATP => ADP + 2 PI | cell | - | - | -
R0600 | CLLT => H2AEP | cell | - | - | -
R0603 | SEMSC + GLUPEP => PEPTIDE + GGSEMSC | cell | - | - | -
FRUC_gbd | S6P + NADP <=> NADPH + SB1P | cell | - | - | -
R0259 | ATP => PPi + cAMP | cell | - | - | -
TRANS_C140 | C140xt => C140 | cell | - | - | -
R1105 | AA <=> DAA | cell | - | - | -
TRANS_PROABC | ATP + PROxt => ADP + PI + PRO | cell | - | - | -
R0231 | TAGCR => C160 + DGR | cell | - | - | -
R0212 | 7 NAD + C160 + ATP + 7 FAD + 8 COA => PPi + 7 FADH2 + 8 ACCOA + 7 NADH + AMP | cell | - | - | -
R0662 | ATP + DGR => ADP + PA | cell | - | - | -
R0230 | DGR => C160 + AGCR | cell | - | - | -
OXY_ppa | PPi => 2 PI + Hxt | cell | - | - | -
R0224 | RVK + NADH => NAD + VK | cell | - | - | -
OXY_ppk | PPi + ATP => ADP + PPPI | cell | - | - | -
TRANS_VALABC | ATP + VALxt => VAL + ADP + PI | cell | - | - | -
TRANS_C100 | C100xt => C100 | cell | - | - | -
FRUC_aceK | F2P => PI + FRU | cell | - | - | -
R0282 | dGMP => PI + DG | cell | - | - | -
R0280 | AppppA => 2 ADP | cell | - | - | -
TRANS_TYRd | TYRxt => TYR | cell | - | - | -
R0270 | ATP + AMP => 2 ADP | cell | - | - | -
TRANS_C120 | C120xt => C120 | cell | - | - | -
R0274 | GDP + ATP <=> ADP + GTP | cell | - | - | -
R0277 | ARIB => R5P + AMP | cell | - | - | -
R0260 | GTP => PPi + cGMP | cell | - | - | -
R0808 | NADPH + HPMMBZQ + O2 => HPMHMBZQ + NADP | cell | - | - | -
TRANS_SUCCOA | SUCCOAxt => SUCCOA | cell | - | - | -
R0262 | ATP + IDP <=> ADP + ITP | cell | - | - | -
R0268 | GTP + ATP => AMP + pppGpp | cell | - | - | -
R0279 | pppGpp <=> PI + ppGpp | cell | - | - | -
R0269 | ppGpp => PPi + GDP | cell | - | - | -
TRANS_VN | VNxt => VN | cell | - | - | -
R1055 | NAD + VN => VNL + NADH | cell | - | - | -
R1003 | VNL + NADH + O2 => FALD + NAD + DHBZ | cell | - | - | -
TRANS_PHEd | PHExt => PHE | cell | - | - | -
TRANS_LEUABC | LEUxt + ATP => ADP + PI + LEU | cell | - | - | -
TRANS_CONOL | CONOLxt => CONOL | cell | - | - | -
R1067 | CONOL + NADP => NADPH + CONAL | cell | - | - | -
R1068 | NAD + CONAL => NADH + FER | cell | - | - | -
R1069 | ATP + COA + FER => PPi + AMP + FERCOA | cell | - | - | -
R1070 | FERCOA => ACCOA + VN | cell | - | - | -
R0072 | NAD + GCL <=> GLUCR + NADH | cell | - | - | -
R0074 | GLUCR => D4DG | cell | - | - | -
R0073 | D4DG <=> CO2 + a_25DOP | cell | - | - | -
R0071 | DGAL => D4DG | cell | - | - | -
R0079 | DGLS => GLC + ROH | cell | - | - | -
R0075 | a_2D3DX + NAD <=> NADH + a_5H24DP | cell | - | - | -
R0076 | ASB => MDAC | cell | - | - | -
R0080 | CBIO => 2 bDGLC | cell | - | - | -
TRANS_TAU | TAUxt + ATP => TAU + ADP + PI | cell | - | - | -
R0598 | TAU + GLUPEP => PEPTIDE + GLUTAU | cell | - | - | -
R0997 | O2 + TCHCATOL => TCHMUC | cell | - | - | -
R0998 | CHCATOL + O2 => CHMUC | cell | - | - | -
R0993 | HH + NADP => NADPH + OHO | cell | - | - | -
TRANS_METABC | ATP + METxt => ADP + PI + MET | cell | - | - | -
R0994 | ATP + COA + ADIP => PPi + AMP + ADIPCOA | cell | - | - | -
R0995 | a_5C2PCOA => a_3HADIPCOA | cell | - | - | -
R0996 | NAD + a_3HADIPCOA => NADH + a_3OADIPCOA | cell | - | - | -
R0965 | NAD + a_3HADIPCOA => NADH + a_3OADIPCOA | cell | - | - | -
TRANS_NAC | NACxt => NAC | cell | - | - | -
R0090 | CHBIO => 2 NADG | cell | - | - | -
TRANS_CAFF | CAFFxt => CAFF | cell | - | - | -
R1071 | CAFF => DHBZ | cell | - | - | -
R0594 | MHDTN + ATP => CBSARC + ADP + PI | cell | - | - | -
R0596 | NAD + bAMPAL => NADH + bALA | cell | - | - | -
R0986 | THSTB => TTHSTB | cell | - | - | -
R0984 | bG2HCOUM => GLC + COUMT | cell | - | - | -
R0985 | COUMT => COUM | cell | - | - | -
TRANS_DHBZ | DHBZxt => DHBZ | cell | - | - | -
R0773 | PPIX => PTH | cell | - | - | -
R0775 | MG + PPIX + ATP => ADP + MGPPIX + PI | cell | - | - | -
R0774 | UPRGI => CPPI + 4 CO2 | cell | - | - | -
TRANS_GLAC | ATP + GLACxt => ADP + PI + GLAC | cell | - | - | -
TRANS_O2 | O2xt <=> O2 | cell | - | - | -
TRANS_Mg | ATP + Mgxt => Mg + ADP + PI | cell | - | - | -
R0579 | TH4P + NADP => P3H5C + NADPH | cell | - | - | -
R0499 | P3H5C + NAD => NADH + E4HGLU | cell | - | - | -
R0500 | NAD + E4HGLU <=> HGLUSA + NADH | cell | - | - | -
R0501 | P3H5C <=> HGLUSA | cell | - | - | -
R0503 | P3H5C + NADH => NAD + T4HP | cell | - | - | -
R0498 | T4HP + FAD => P3H5C + FADH2 | cell | - | - | -
R0540 | MTYRM + SAM => SAH + HORD | cell | - | - | -
R0541 | NAD + DHPHEG <=> DHMAH + NADH | cell | - | - | -
R0548 | a_5HKN => CO2 + a_5HKNN | cell | - | - | -
R0545 | FAD + DPHE => PHPYR + FADH2 + NH3 | cell | - | - | -
TRANS_QTD | QTxt => QT | cell | - | - | -
R1085 | NAD + QT => DQT + NADH | cell | - | - | -
R0549 | a_5HTRY => CO2 + Serotonin | cell | - | - | -
R0756 | URGLY => CO2 + 2 NH3 + GLX | cell | - | - | -
R0551 | NAD + a_5HIDACTAL => a_5HIDAC + NADH | cell | - | - | -
R0552 | I3ACT + NAD => I3AC + NADH | cell | - | - | -
R0553 | XTHE => a_8MTXN | cell | - | - | -
R0554 | 2 HANTH + 2 O2 => 2 H2O2 + CINVLIN | cell | - | - | -
R0526 | NAD + IDZATAH <=> NADH + IDZ4AC | cell | - | - | -
TRANS_glk2 | ATP + bDGLCxt => ADP + bDG6P | cell | - | - | -
R0539 | DHPHE => CO2 + AE12BZ | cell | - | - | -
R0535 | a_2OHEPED => a_4H2OHEP | cell | - | - | -
R0534 | a_2HHPDD => a_4H2OHEP | cell | - | - | -
TRANS_NH3 | NH3xt <=> NH3 | cell | - | - | -
R0508 | NAD + N4ACAB => ACAB + NADH | cell | - | - | -
TRANS_FER | FERxt => FER | cell | - | - | -
R0795 | SAM + DMK => SAH + MKH2 | cell | - | - | -
R0796 | PTNPHQ + SAM => PHQ + SAH | cell | - | - | -
TRANS_GL | GLxt <=> GL | cell | - | - | -
R0225 | ATP + GL => ADP + GL3P | cell | - | - | -
TRANS_MLT | MLTxt + ATP => ADP + PI + MLT | cell | - | - | -
R0077 | MLT => 2 GLC | cell | - | - | -
TRANS_VNL | VNLxt => VNL | cell | - | - | -
TRANS_ASPABC | ASPxt + ATP => ADP + PI + ASP | cell | - | - | -
TRANS_CATOL | CATOLxt => CATOL | cell | - | - | -
TRANS_Cu | ATP + Cu => ADP + PI + Cuxt | cell | - | - | -
R0736 | GTP => AHTD + FORM | cell | - | - | -
R0751 | AHTD => PYTHP + PPPI | cell | - | - | -
R0737 | AHTD => PPi + DHP | cell | - | - | -
R0738 | DHP => AHHMP + GLAL | cell | - | - | -
R0739 | AHHMP + ATP => AMP + AHHMD | cell | - | - | -
I51 | NAD + GLAL => GLYCOLATE + NADH | cell | - | - | -
R0129 | GLYCOLATE + O2 => H2O2 + GLX | cell | - | - | -
R0719 | NAD + ATP => ADP + NADP | cell | - | - | -
R0718 | NADH + NADP <=> NADPH + NAD | cell | - | - | -
R0302 | AMP => AD + R5P | cell | - | - | -
R0301 | AMP => PI + ADN | cell | - | - | -
TRANS_4HBZ | a_4HBZxt => a_4HBZ | cell | - | - | -
TRANS_C080 | C080xt => C080 | cell | - | - | -
TRANS_BZ | BZxt => BZ | cell | - | - | -
R1016 | NADPH + O2 + BZ => BZ12DOL + NADP | cell | - | - | -
R1017 | NAD + BZ12DOL => CATOL + NADH + CO2 | cell | - | - | -
R1015 | NADH + O2 + BZ => NAD + BZ12DOL | cell | - | - | -
R0331 | ATP + CMP <=> ADP + CDP | cell | - | - | -
R0714 | ATP + NAMN <=> PPi + NAD | cell | - | - | -
R0715 | NAMN => NAMD + PI | cell | - | - | -
R0716 | NAMD => RIB + NAM | cell | - | - | -
TRANS_C060 | C060xt => C060 | cell | - | - | -
TRANS_ALAABC | ALAxt + ATP => ADP + ALA + PI | cell | - | - | -
R0152 | PQQ + B1OL => B1AL + PQQH2 | cell | - | - | -
R0153 | B1AL + NAD => NADH + BTNO | cell | - | - | -
R0962 | HH + NADP => NADPH + OHO | cell | - | - | -
R0961 | CHFAM => FORM + CHAM | cell | - | - | -
R0964 | a_5C2PCOA => a_3HADIPCOA | cell | - | - | -
R0963 | ATP + COA + ADIP => PPi + AMP + ADIPCOA | cell | - | - | -
R0968 | a_3IP6OH + ATP + COA => PPi + AMP + a_3IP6OHCOA | cell | - | - | -
R0967 | a_3IP6OH + ATP + COA => ADP + PI + a_3IP6OHCOA | cell | - | - | -
TRANS_AKG2 | AKGxt + MALxt => MAL + AKG | cell | - | - | -
R0351 | a_5MCYT => DT + NH3 | cell | - | - | -
R0352 | URBUT => CO2 + NH3 + AMBUT | cell | - | - | -
R1007 | CHETOH + PQQ => CHETAL + PQQH2 | cell | - | - | -
R1008 | NAD + CHETAL => CHAC + NADH | cell | - | - | -
R1009 | ACLE => ACAL | cell | - | - | -
R0973 | a_2M5IPH25Ct + ATP + COA => PI + a_2M5IPH25COAt + AMP | cell | - | - | -
R0981 | a_2M5IPH25COAt => a_3H26DM5MHCOA | cell | - | - | -
R0979 | NAD + a_3H26DM5MHCOA => a_26DM5M3OHCOA + NADH | cell | - | - | -
R0982 | a_26DM5M3OHCOA + COA => PPCOA + a_3IPB3ECOA | cell | - | - | -
R0983 | a_3IPB3ECOA => a_3IPB3EC + COA | cell | - | - | -
R0972 | a_2M5IPH25Cc + ATP + COA => PI + a_2M5IPH25COAc + AMP | cell | - | - | -
R0980 | a_2M5IPH25COAc => a_3H26DM5MHCOA | cell | - | - | -
R0971 | a_3IP6OHS => a_3IP6OHCOAS | cell | - | - | -
R1001 | NICATOL + O2 => THBN + NO2 | cell | - | - | -
R1000 | THBN <=> HBNQ | cell | - | - | -
R0999 | HBNQ => BZQ | cell | - | - | -
R0975 | PIN => PICVOL | cell | - | - | -
R0978 | PICVOL => PICVN | cell | - | - | -
R0974 | LMDOL => H2OLM | cell | - | - | -
R1006 | OH + SFLN => SO3 + MLAC | cell | - | - | -
R0347 | dCMP => PI + DC | cell | - | - | -
TRANS_SO4ABC | ATP + SO4xt => ADP + PI + SO4 | cell | - | - | -
R0345 | CYTS => URA + NH3 | cell | - | - | -
R0346 | a_3URDPP => bALA + CO2 + NH3 | cell | - | - | -
R0140 | PROP + ATP <=> PPADY + PPi | cell | - | - | -
R0344 | CMP => PI + CYTD | cell | - | - | -
R1018 | a_6HCHECBCOA => a_26DHCHCBCOA | cell | - | - | -
R1019 | a_6O2HCHCBCOA => HPIMCOA | cell | - | - | -
R1021 | NAD + HPIMCOA => OPIMCOA + NADH | cell | - | - | -
R1022 | OPIMCOA + COA => GCOA + ACCOA | cell | - | - | -
R0946 | a_5MTA => AD + a_5MDR | cell | - | - | -
R0945 | SMTDR1P <=> SMTDRB1P | cell | - | - | -
R0948 | GL3PCHOL => GL3P + CHOL | cell | - | - | -
R0389 | NAD + CHOL => BETAH + NADH | cell | - | - | -
R0390 | BETAH + NAD => NADH + BET | cell | - | - | -
R0391 | BETAH + NADP => NADPH + BET | cell | - | - | -
R0947 | GL3PETHAM => GL3P + ETHAM | cell | - | - | -
R1010 | ETYO + NAD + COA => ACCOA + NADH | cell | - | - | -
R0944 | NAD + N4ACAMBL => NADH + a_4ACAMBA | cell | - | - | -
R1011 | NADH + HNAPTHO + O2 => NAPTHDOL + NAD + CO2 | cell | - | - | -
R0943 | NAD + AMBL => GABA + NADH | cell | - | - | -
R0938 | HXSP => CO2 + SALC | cell | - | - | -
R1012 | NADH + SALC + O2 => NAD + CATOL + CO2 | cell | - | - | -
R0939 | DTC => CO2 + DST | cell | - | - | -
PPP_R2 | DALT => KDG | cell | - | - | -
ED_kguK | ATP + KDG => ADP + K6PG | cell | - | - | -
ED_kguD | NADPH + K6PG => NADP + D6PGC | cell | - | - | -
R0170 | INO4P => PI + MI | cell | - | - | -
R0951 | NADPH + Butanal <=> NADP + n-Butanol | cell | - | - | -
R0165 | Butanal + NADH <=> NAD + n-Butanol | cell | - | - | -
R0169 | INO3P => PI + MI | cell | - | - | -
R0168 | INO1P => PI + MI | cell | - | - | -
R0166 | ITC + ATP + COA <=> ADP + PI + ITCCOA | cell | - | - | -
R0952 | NAD + IMZACAL => NADH + IMZAC | cell | - | - | -
R1020 | a_23DHPIMCOA => HPIMCOA | cell | - | - | -
TRANS_GLYABC | GLYxt + ATP => ADP + PI + GLY | cell | - | - | -
R0392 | SARC + O2 => H2O2 + FALD + GLY | cell | - | - | -
TRANS_RIB | ATP + RIBxt => ADP + PI + RIB | cell | - | - | -
R0395 | NADPH + MTG => HAC + NADP | cell | - | - | -
R0936 | OCRO => CO2 + HOPT | cell | - | - | -
R0935 | HOPT => PYR + ACAL | cell | - | - | -
R0937 | PPYR => CO2 + PPAC | cell | - | - | -
R0137 | ADP + PI + HPCOA <=> ATP + COA + HPPA | cell | - | - | -
EXT_gcd | GLCxt => GLUCxt | cell | - | - | -
EXT_gad | GLUCxt => KDGxt | cell | - | - | -
TRANS_kguT | KDGxt => KDG | cell | - | - | -
R0131 | HPCOA + NADP <=> NADPH + OPCOA | cell | - | - | -
R0133 | NAD + P1AL => NADH + PROPYNOATE | cell | - | - | -
R0127 | NADPH + HPYR => DGLYCERATE + NADP | cell | - | - | -
R0121 | a_2PPG => GLYCOLATE + PI | cell | - | - | -
R0120 | HYDROXYAKG => PYR + GLX | cell | - | - | -
TRANS_Cd2 | Cd + ATP => ADP + PI + Cdxt | cell | - | - | -
TRANS_Cd1 | ATP + Cdxt => ADP + PI + Cd | cell | - | - | -